Pathway: L-arginine degradation via ADI pathway
Organism: Buchnera aphidicola subsp. Acyrthosiphon pisum (strain 5A)

Class: Amino-acid degradation

Sub-pathway: carbamoyl phosphate from L-arginine
Step 2 of 2: Ornithine carbamoyltransferase, gene arcB (BUAP5A_361), UniProt B8D9F3, EC 2.1.3.3
  carbamoyl phosphate + L-ornithine = L-citrulline + phosphate + H(+) [RHEA:19513]
  Location: Cytoplasm
  Evidence for the pathway: by sequence model
